Caption: Catecholamines (dopamine, NE, and EPI) are produced in chromaffin cells through a common synthetic pathway (left), beginning with tyrosine hydroxylase (TH) regulating the conversion of tyrosine to dihydroxyphenylalanine, the rate-limiting step. Dihydroxyphenylalanine is converted to dopamine, which is converted to NE; phenylethanolamine-N-methyltransferase (PNMT) converts NE to EPI. Common foods and medications interfere with 3 mechanisms in catecholamine synthesis and turnover that are relevant to triggering and worsening of tachyarrhythmias. First, synthesized NE and EPI sequestered into storage vesicles can be displaced by prescribed drugs (e.g., sympathomimetics) and tyramine found in fermented, aged, and smoked foods (cheese, wine, beer, soy sauce, avocado, banana, and so on). Second, reuptake inhibitors (serotonin and/or NE-related antidepressants) block catecholamine reuptake. Third, following reuptake, NE and EPI are deactivated by monoamine oxidase and are eventually metabolized to dihydroxyphenylglycol (DHPG). Monoamine oxidase is inhibited by monoamine oxidase inhibitors, including oxazolidinedione antibiotics (linezolid). Additional agents also contribute to catecholamine excess by alternative, multiple, or less-well-known mechanisms and are not shown. These agents include opiates, peptide hormones (vasopressin, glucagon, steroids), neuromuscular blockers, anesthetics, and antiemetics (notably metoclopramide). Ultimately, catecholamines enter the circulation and act upon the heart and vasculature via adrenoceptors (right). Glucocorticoids and thyroid hormones either increase the number of adrenoceptors or their affinity to catecholamines. AV = atrioventricular; SA = sinoatrial; other abbreviations as in .
Paper: Pathophysiology and Acute Management of Tachyarrhythmias in Pheochromocytoma JACC Review Topic of the Week. Matthew A. Nazari, et al. J Am Coll Cardiol. ;76(4):451-464. PMC7454044, F2
Pathway figure: Catecholamine Synthesis and Interfering Agents
